MNXR204780: reaction in the MetaNetX namespace

Reaction: NADH (MNXM10) + acetyl-CoA (MNXM1104266) + FADH2 (MNXM1105762) + 3,6,9,12-octadecatetraenoylcoa (MNXM1560273) + 3 H(+) (MNXM1) = (5Z,8Z,11Z,14Z)-eicosatetraenoyl-CoA (MNXM1104493) + FAD (MNXM1364149) + CoA (MNXM727276) + NAD(+) (MNXM8) + H2O (WATER)
Mass and charge balanced.
Compounds:
- NADH (MNXM10; chebi:57945), C21H27N7O14P2, charge -2, SMILES NC(=O)C1=CN([C@@H]2O[C@H](COP(=O)([O-])OP(=O)([O-])OC[C@H]3O[C@@H](N4C=NC5=C4N=CN=C5N)[C@H](O)[C@@H]3O)[C@@H](O)[C@H]2O)C=CC1
- acetyl-CoA (MNXM1104266; chebi:57288), C23H34N7O17P3S, charge -4, SMILES CC(=O)SCCNC(=O)CCNC(=O)[C@H](O)C(C)(C)COP(=O)([O-])OP(=O)([O-])OC[C@H]1O[C@@H](N2C=NC3=C2N=CN=C3N)[C@H](O)[C@@H]1OP(=O)([O-])[O-]
- FADH2 (MNXM1105762; chebi:58307), C27H33N9O15P2, charge -2, SMILES CC1=CC2=C(C=C1C)N(C[C@H](O)[C@H](O)[C@H](O)COP(=O)([O-])OP(=O)([O-])OC[C@H]1O[C@@H](N3C=NC4=C3N=CN=C4N)[C@H](O)[C@@H]1O)C1=C(N2)C(=O)NC(=O)N1
- 3,6,9,12-octadecatetraenoylcoa (MNXM1560273; vmhM:3octdectecoa), C39H58N7O17P3S, charge -4, SMILES CCCCC/C=C/C/C=C/C/C=C/C/C=C/CC(=O)SCCN=C([O-])CCN=C([O-])[C@@H](O)C(C)(C)COP(=O)(O)OP(=O)(O)OC[C@@H]1O[C@H](N2C=NC3=C(N)N=CN=C32)[C@@H](O)[C@H]1OP(=O)([O-])[O-]
- H(+) (MNXM1; mnx:PROTON), H, charge 1, SMILES [H+]
- (5Z,8Z,11Z,14Z)-eicosatetraenoyl-CoA (MNXM1104493; chebi:57368), C41H62N7O17P3S, charge -4, SMILES CCCCC/C=C\C/C=C\C/C=C\C/C=C\CCCC(=O)SCCNC(=O)CCNC(=O)[C@H](O)C(C)(C)COP(=O)([O-])OP(=O)([O-])OC[C@H]1O[C@@H](N2C=NC3=C2N=CN=C3N)[C@H](O)[C@@H]1OP(=O)([O-])[O-]
- FAD (MNXM1364149; chebi:57692), C27H33N9O15P2, charge 0, SMILES CC1=CC2=C(C=C1C)N(C[C@H](O)[C@H](O)[C@H](O)COP(=O)(O)OP(=O)(O)OC[C@H]1O[C@@H](N3C=NC4=C3N=CN=C4N)[C@H](O)[C@@H]1O)C1=NC(=O)NC(=O)C1=N2
- CoA (MNXM727276; chebi:57287), C21H32N7O16P3S, charge -4, SMILES CC(C)(COP(=O)([O-])OP(=O)([O-])OC[C@H]1O[C@@H](N2C=NC3=C2N=CN=C3N)[C@H](O)[C@@H]1OP(=O)([O-])[O-])[C@@H](O)C(=O)NCCC(=O)NCCS
- NAD(+) (MNXM8; chebi:57540), C21H26N7O14P2, charge -1, SMILES NC(=O)C1=CC=C[N+]([C@@H]2O[C@H](COP(=O)([O-])OP(=O)([O-])OC[C@H]3O[C@@H](N4C=NC5=C4N=CN=C5N)[C@H](O)[C@@H]3O)[C@@H](O)[C@H]2O)=C1
- H2O (WATER; mnx:WATER), H2O, charge 0, SMILES [H]O[H]

The same reaction in each source database:
- VMH FAOXC204C184m: Water + Nicotinamide adenine dinucleotide + Coenzyme A + Flavin adenine dinucleotide oxidized + 5,8,11,14-eicosatetraenoylcoa => h + Nicotinamide adenine dinucleotide - reduced + Acetyl-CoA + Flavin adenine dinucleotide reduced + 3,6,9,12-octadecatetraenoylcoa
